Organism: Homo sapiens
Type: enzyme
EC: 2.3.2.23
General function: Involved in acid-amino acid ligase activity
Specific function: Accepts ubiquitin from the E1 complex and catalyzes its covalent attachment to other proteins. In vitro able to promote polyubiquitination using all 7 ubiquitin Lys residues, but may prefer 'Lys-11' and 'Lys-48'-linked polyubiquitination.
Domains: UQ_con (PF00179)

## Reactions
Adenosine triphosphate + ubiquitin + protein lysine = Adenosine monophosphate + Pyrophosphate + protein N-ubiquityllysine (experimental data)

## Pathways
Protein processing in endoplasmic reticulum (map04141); protein ubiquitination; Ubiquitin mediated proteolysis (map04120)

## Associated metabolites
Adenosine monophosphate; Pyrophosphate; Adenosine triphosphate; Phosphate

## Gene Ontology
Biological process: protein K63-linked ubiquitination; protein K48-linked ubiquitination; protein K11-linked ubiquitination; protein K27-linked ubiquitination; protein K29-linked ubiquitination; protein K6-linked ubiquitination
Function: small conjugating protein ligase activity; ligase activity; ligase activity, forming carbon-nitrogen bonds; acid-amino acid ligase activity; catalytic activity
Molecular function: ATP binding; ubiquitin-protein ligase activity
Process: metabolic process; macromolecule metabolic process; macromolecule modification; protein modification process; post-translational protein modification; regulation of protein metabolic process; biological regulation; regulation of biological process; regulation of metabolic process; regulation of macromolecule metabolic process

## References
PMID 14702039, PMID 15489334, PMID 19608861, PMID 12690205, PMID 20061386

Protein: Ubiquitin-conjugating enzyme E2 D4 (gene UBE2D4, UniProt Q9Y2X8, HMDBP11571, locus 7p13); also called HBUCE1, Ubiquitin carrier protein D4, Ubiquitin-protein ligase D4